Methionine and Cysteine metabolism ( Methionine and Cysteine metabolism )
Source: INOH, through Pathway Commons. Organism: Homo sapiens.
Genes (16): AHCY, AHCYL1, AHCYL2, BHMT, CARS1, CBS, CDO1, CSAD, CTH, GAD1, GAD2, MARS1, MAT1A, MAT2A, MPST, MTR
Small molecules (30): 2-Oxo-butanoic acid; 3-disulfanyl-L-alanine; 3-mercaptopyruvic acid; 3-sulfino-L-alanine; 5-methyltetrahydrofolic acid; Cys-tRNA(Cys); L-Tetrahydro-folic acid; L-cystathionine; L-cysteic acid; L-cysteine; L-cystine; L-homocysteine; L-methionine; L-serine; Met-tRNA(Met); N,N-dimethylglycine; Pyruvic acid; S-Adenosyl-L-homocysteine; S-Adenosyl-L-methionine; adenosine; adenosine 5'-monophosphate; ammonia; glycine betaine; hydrogen cyanide; hydrogen sulfide; hypotaurine; tRNA(Cys); tRNA(Met); taurine; thiocyanic acid
These relations were computed from reaction records, so a cited paper may support only one of the underlying steps. Where INOH names a whole class, such as kinases, every member is listed, tested or not.

Binary relations derived from the pathway's reactions:
S-Adenosyl-L-homocysteine is consumed under control of AHCY, AHCYL1, AHCYL2.
5-methyltetrahydrofolic acid is consumed under control of MTR [PMID 8968736, 9013615].
3-mercaptopyruvic acid is consumed under control of MPST [PMID 3526995, 10506943, 18855522, 18872649, 19605461, 19625201 and 9 more].
L-cystine is consumed under control of CTH.
Each of 3-sulfino-L-alanine, L-cysteic acid is consumed under control of CSAD, GAD1, GAD2.
L-methionine is consumed under control of MARS1, MAT1A, MAT2A.
L-serine is consumed under control of CBS.
L-cystathionine is consumed under control of CTH [PMID 10212249, 10727430, 15189131, 19261609].
L-cysteine is consumed under control of CARS1, CTH; CDO1 [PMID 14514920].
L-homocysteine is consumed under control of BHMT [PMID 9281325]; CBS; MTR [PMID 8968736, 9013615].
glycine betaine is consumed under control of BHMT [PMID 8798461, 9281325, 18230605, 18457970, 23665415].
hydrogen cyanide is consumed under control of MPST [PMID 3526995, 4828222, 10506943, 12871026, 18872649, 19625201 and 6 more].
tRNA(Cys) is consumed under control of CARS1.
tRNA(Met) is consumed under control of MARS1.
S-Adenosyl-L-homocysteine is used to produce L-homocysteine, adenosine.
5-methyltetrahydrofolic acid is used to produce L-Tetrahydro-folic acid; L-methionine [PMID 8968736, 9013615].
Each of 3-mercaptopyruvic acid, hydrogen cyanide is used to produce Pyruvic acid, thiocyanic acid.
L-cystine is used to produce Pyruvic acid, ammonia; 3-disulfanyl-L-alanine [PMID 15189131].
3-sulfino-L-alanine is used to produce hypotaurine.
L-methionine is used to produce Met-tRNA(Met), S-Adenosyl-L-methionine; adenosine 5'-monophosphate [PMID 911815, 1874447, 1998498, 2176490, 2785919, 3170595 and 23 more].
L-serine is used to produce L-cystathionine [PMID 681363, 9790750].
L-cysteic acid is used to produce taurine.
L-cystathionine is used to produce 2-Oxo-butanoic acid; ammonia [PMID 10212249, 19261609]; L-cysteine [PMID 10727430, 15189131].
L-cysteine is used to produce 3-sulfino-L-alanine, Cys-tRNA(Cys), Pyruvic acid, ammonia, hydrogen sulfide; adenosine 5'-monophosphate [PMID 911815, 1874447, 1998498, 2176490, 2785919, 3170595 and 23 more].
L-homocysteine is used to produce L-Tetrahydro-folic acid; L-methionine [PMID 8968736, 9013615, 9281325]; L-cystathionine [PMID 681363, 9790750]; N,N-dimethylglycine [PMID 9281325].
glycine betaine is used to produce L-methionine, N,N-dimethylglycine [PMID 9281325].
tRNA(Cys) is used to produce Cys-tRNA(Cys), adenosine 5'-monophosphate.
tRNA(Met) is used to produce Met-tRNA(Met), adenosine 5'-monophosphate.
AHCY controls production of adenosine [PMID 1711890, 2596825, 7305945, 9586999, 12590576, 18769049]; L-homocysteine [PMID 2596825, 12590576].
Each of AHCYL1, AHCYL2 controls production of L-homocysteine, adenosine.
BHMT controls production of L-methionine, N,N-dimethylglycine [PMID 9281325].
CARS1 controls production of Cys-tRNA(Cys), adenosine 5'-monophosphate.
CBS controls production of L-cystathionine [PMID 10052942, 11524006].
CDO1 controls production of 3-sulfino-L-alanine.
Each of CSAD, GAD1, GAD2 controls production of hypotaurine, taurine.
CTH controls production of 2-Oxo-butanoic acid, 3-disulfanyl-L-alanine, Pyruvic acid; ammonia [PMID 6456763, 10212249, 11578145, 16037612, 16444005, 17451884 and 2 more]; hydrogen sulfide [PMID 18029544, 19261609, 23600844]; L-cysteine [PMID 10727430, 15189131].
MARS1 controls production of Met-tRNA(Met), adenosine 5'-monophosphate.
Each of MAT1A, MAT2A controls production of S-Adenosyl-L-methionine.
MPST controls production of Pyruvic acid, thiocyanic acid.
MTR controls production of L-Tetrahydro-folic acid; L-methionine [PMID 8968736, 9013615].
5-methyltetrahydrofolic acid reacts with L-homocysteine [PMID 8968736, 9013615].
3-mercaptopyruvic acid reacts with hydrogen cyanide [PMID 3526995, 10506943, 18872649, 19625201, 20705081, 21285466 and 3 more].
L-methionine reacts with tRNA(Met).
L-serine reacts with L-homocysteine [PMID 681363, 9790750].
L-cysteine reacts with tRNA(Cys).
L-homocysteine reacts with glycine betaine [PMID 9281325].